# IL17RC
Organism: Homo sapiens
Identifier: Q8NAC3
Protein name: Interleukin-17 receptor C

Regulation collected from pathway and interaction resources:
1. IL17A (Interleukin-17A) activates IL17RC [CellTalkDB, Fantom5, Guide2Pharma, HINT, InnateDB, Ramilowski2015, STRING, UniProt, connectomeDB2020, iTALK, scConnect; PMID 18684971, 19838198, 35863378, 36260993, 17911633]
2. IL17F (Interleukin-17F) activates IL17RC [CellTalkDB, Guide2Pharma, HINT, InnateDB, UniProt, scConnect; PMID 28827714, 19838198, 32187518, 17911633, 18684971]
3. FN1 (Fibronectin) acts on IL17RC [CellTalkDB, EMBRACE, Fantom5, STRING, iTALK; PMID 32196115]
4. Signalling regulators without a cited paper, each acts on IL17RC: IL17C [Kirouac2010]
5. AR (Androgen receptor) regulates transcription of IL17RC [HTRIdb; PMID 20610535]

Intercellular roles and location: adhesion, cell adhesion, cell surface, extracellular, intracellular, plasma membrane, plasma membrane transmembrane, receptor, transmembrane, transmembrane predicted